Organism: Homo sapiens
Type: enzyme
EC: 2.7.11.22
Location: Nucleus; Cytoplasm; Cell projection; cilium
General function: Involved in protein kinase activity
Specific function: Required for high-level Shh responses in the developing neural tube. Together with BROMI, controls the structure of the primary cilium by coordinating assembly of the ciliary membrane and axoneme, allowing GLI2 to be properly activated in response to SHH signaling. Involved in cell growth. Activates CDK2, a kinase involved in the control of the cell cycle, by phosphorylating residue 'Thr-160'
Domains: Pkinase (PF00069)

Associated metabolites
Adenosine triphosphate; ADP

Gene Ontology
Function: protein serine/threonine kinase activity; protein kinase activity; atp binding; adenyl ribonucleotide binding; adenyl nucleotide binding; purine nucleoside binding; kinase activity; binding; catalytic activity; transferase activity; transferase activity, transferring phosphorus-containing groups; nucleoside binding
Process: cellular metabolic process; phosphorus metabolic process; phosphate metabolic process; metabolic process; phosphorylation; protein amino acid phosphorylation

References
PMID 14702039, PMID 15489334, PMID 15164053, PMID 17344846, PMID 14597612

Protein: Cell division protein kinase 20 (gene CDK20, UniProt Q8IZL9, HMDBP09515, locus 9q22.1); also called CAK-kinase p42, CDK-activating kinase p42, Cell cycle-related kinase, Cyclin-dependent protein kinase H, Cyclin-kinase-activating kinase p42